MNXR112864: R09441

Reaction: 7-Hydroxymethyl-12-methylbenz[a]anthracene + NADP(+) + H2O = H(+) + O2 + NADPH + 7,12-dimethyltetraphene
Mass and charge balanced.
Compounds:
- 7-Hydroxymethyl-12-methylbenz[a]anthracene (MNXM10421; chebi:82559), C20H16O, charge 0, SMILES CC1=C2C3=C(C=CC=C3)C=CC2=C(CO)C2=CC=CC=C21
- NADP(+) (MNXM5; chebi:58349), C21H25N7O17P3, charge -3, SMILES NC(=O)C1=CC=C[N+]([C@@H]2O[C@H](COP(=O)([O-])OP(=O)([O-])OC[C@H]3O[C@@H](N4C=NC5=C4N=CN=C5N)[C@H](OP(=O)([O-])[O-])[C@@H]3O)[C@@H](O)[C@H]2O)=C1
- H2O (WATER; mnx:WATER), H2O, charge 0, SMILES [H]O[H]
- H(+) (MNXM1; mnx:PROTON), H, charge 1, SMILES [H+]
- O2 (MNXM735438; chebi:15379), O2, charge 0, SMILES O=O
- NADPH (MNXM738702; chebi:57783), C21H26N7O17P3, charge -4, SMILES NC(=O)C1=CN([C@@H]2O[C@H](COP(=O)([O-])OP(=O)([O-])OC[C@H]3O[C@@H](N4C=NC5=C4N=CN=C5N)[C@H](OP(=O)([O-])[O-])[C@@H]3O)[C@@H](O)[C@H]2O)C=CC1
- 7,12-dimethyltetraphene (MNXM8204; chebi:254496), C20H16, charge 0, SMILES CC1=C2C=CC3=C(C=CC=C3)C2=C(C)C2=C1C=CC=C2
EC numbers: 1.14.14.-; 1.14.14.1 (unspecific monooxygenase)

The same reaction in each source database:
- KEGG R09441: 7,12-Dimethylbenz[a]anthracene + Oxygen + NADPH + H+ <=> 7-Hydroxymethyl-12-methylbenz[a]anthracene + H2O + NADP+
- ModelSEED rxn16278 (R09441): NADPH + O2 + H+ + 7,12-Dimethylbenz[a]anthracene = H2O + NADP + 7-Hydroxymethyl-12-methylbenz[a]anthracene
- VMH HMR_7053: O2 + h + Nicotinamide adenine dinucleotide phosphate - reduced + 7,12-Dimethylbenz[a]anthracene => Water + Nicotinamide adenine dinucleotide phosphate + 7-Hydroxymethyl-12-Methylbenz[A]Anthracene
